Organism: Cyamopsis tetragonoloba (Guar) (Cluster bean)

Member: UDP-glucose 4-epimerase GEPI42, UniProt O65780, EC 5.1.3.2
  UDP-alpha-D-glucose = UDP-alpha-D-galactose [RHEA:22168]
  Cofactors: NAD(+)
Member: UDP-glucose 4-epimerase GEPI48, UniProt O65781, EC 5.1.3.2
  UDP-alpha-D-glucose = UDP-alpha-D-galactose [RHEA:22168]
  Cofactors: NAD(+)

Pathway: galactose metabolism (carbohydrate metabolism) in Cyamopsis tetragonoloba (Guar) (Cluster bean).
